ERV9-1 (Homo sapiens): relations recorded in Comparative Toxicogenomics Database

ERV9-1 is affected by mercury dibromide [PMID 26272509]; methylmercury chloride [PMID 28001369]; phenylmercury acetate [PMID 26272509]; trichostatin A [PMID 26272509]; valproic acid [PMID 26272509, 28001369].